OLFM4 (Homo sapiens): relations recorded in Comparative Toxicogenomics Database
Pathway Commons computed the links between genes from records about chemicals. Many just mean that two genes share a chemical or a treatment in the cited papers.

OLFM4 has its expression controlled by EGF [PMID 21048224].
OLFM4 is affected by 17beta-estradiol [PMID 21048224, 26945725]; 5-iodotubercidin [PMID 26953159]; CGP 52608 [PMID 28238834]; ICI-164384 [PMID 21048224]; Nicotine [PMID 23825647]; Tungsten carbide [PMID 20105288]; afimoxifene [PMID 21048224]; all-trans-retinoic acid [PMID 23830798, 33167477]; benzo[a]pyrene [PMID 27901495, 30157460]; cadmium atom [PMID 29741670]; cobalt atom [PMID 20105288]; dexamethasone [PMID 15679045, 34464682]; nickel atom [PMID 24768652, 25583101]; sulforaphane [PMID 31838189]; valproic acid [PMID 25979313, 29154799]; zoledronic acid [PMID 24714768].
OLFM4 is in a complex with RORA.